RHEA:63976: dihydropyriculariol + A = pyriculariol + AH2

Left side:
- dihydropyriculariol: CHEBI:142637; formula C14H18O4, charge 0; SMILES C[C@H](O)[C@H](O)/C=C/C=C/c1cccc(O)c1CO
- A [hydrogen acceptor]: CHEBI:13193; formula R, charge 0; SMILES *
Right side:
- pyriculariol: CHEBI:142636; formula C14H16O4, charge 0; SMILES C[C@H](O)[C@H](O)/C=C/C=C/c1cccc(O)c1C=O
- AH2 [hydrogen donor]: CHEBI:17499; formula H2R, charge 0; SMILES [H]*[H]
Reaction SMILES (left to right): C[C@H](O)[C@H](O)/C=C/C=C/C1=C(CO)C(O)=CC=C1.*>>[H]C(=O)C1=C(/C=C/C=C/[C@@H](O)[C@H](C)O)C=CC=C1O.[H]*[H]
Status: preliminary, chemically balanced.

Enzymes curated in Swiss-Prot (1 proteins, 1 organisms):
- Pyricularia oryzae (strain 70-15 / ATCC MYA-4617 / FGSC 8958) (Rice blast fungus) (Magnaporthe oryzae): OXR1, FAD-linked oxidoreductase OXR1 (G4N285; physiological direction left-to-right; experimental; PMID:27902426)

Literature: PMID:27902426
